A biochemical reaction

[Equation]
Biocytin + H2O <=> Biotin + L-Lysine

[Compounds]
  H2O (C00001, H2O)
  L-Lysine (C00047, C6H14N2O2)
  Biotin (C00120, C10H16N2O3S)
  Biocytin (C05552, C16H28N4O4S)

[Substrate-product pairs]
  Biotin / Biocytin (RC00090)
  L-Lysine / Biocytin (RC00096)

[Pathways]
  Biotin metabolism (map00780)
  Metabolic pathways (map01100)

The reaction described above: N6-D-biotinyl-L-lysine amidohydrolase
KEGG reaction R01077

[Enzymes]
  biotinidase (EC 3.5.1.12)

[Orthologs]
  biotinidase (BTD, K01435): human BTD

[Cross-references]
  RHEA: 77174
